SynGO synapse annotation of Senp1
Organism: Mus musculus
Type: Gene Ontology causal activity model
Rationale: "To determine whether SENP1 colocalizes with synaptic markers, we cultured primary hippocampal neurons. ... we identified an area of neuronal processes and performed 3D-SIM (Figure 1B) [45,46]. This technique bypasses the diffraction limits of optical microscopes to reach a resolution of about 100 nm laterally to match the size of synapses [47,48,49,50]. Profile analysis of single loci suggests that SENP1 and synaptophysin colocalize in neuronal processes (Figure 1C,D). To confirm the co-localization results, we decided to perform a similar experiment using a second SENP1 primary antibody. Similarly to our first analysis, we found that SENP1 can localize with synaptophysin (Supplemental Figure S1A). ... To determine whether SENP1 also localizes with post-synaptic markers, we co-stained neurons with antibodies against SENP1, MAP2, and the post-synaptic marker drebrin [52] (Figure 1G-I). Intensity profiles of 3D-SIM images suggest that, in neuronal processes, SENP1 can also localize with drebrin (Figure 1J). We confirmed the results using a second antibody against SENP1 (Supplemental Figure S1B).". Experimental description: M&M: "Primary hippocampal neurons were prepared as previously described by Colnaghi et al., 2019 [36]. Briefly, the dissected hippocampi were obtained from two-day-old CD1 mice." antibodies: SENP1 (C-12, Santa Cruz, sc-271360) SENP6 (79-M, Santa Cruz, sc-100585) SENP7 (E-8, Santa Cruz, sc-373821) microtubule-associated protein 2 (Map2) (Abcam, AB5392) synaptophysin (Synaptic System, GmbH101002) drebrin (Vinci-Biochem, BSR-M05530)

Annotated activities:
1. activity of Senp1 [cell-based assay, immunodetection assay, super-resolution microscopy: PMID 33113832]
   occurs in: presynaptic cytosol (part of hippocampal formation) [PMID 33113832]

Gene products: Senp1